Cd5
Organism: Mus musculus
Protein name: T-cell surface glycoprotein CD5

Ligands in cell-cell communication lists:
- Cd5l (CD5 antigen-like): listed by Baccin 2020, Cain 2020, ConnectomeDB2025, LIANA mouse consensus, OmniPath ligrecextra, Skelly 2018; inferred from the human pair; secreted ligand; curators' verdict: not expressed; PMID 9723705
- Cd72 (B-cell differentiation antigen CD72): listed by ConnectomeDB2025, LIANA mouse consensus; inferred from the human pair; PMID 1711157, 8757302, 8806810
- Cd5 (T-cell surface glycoprotein CD5): listed by ConnectomeDB2025; inferred from the human pair; PMID 20952682
- Il6 (Interleukin-6): listed by ConnectomeDB2025; PMID 27096320